Avil (MGI:MGI:1333798)
GO-CAM causal activity model. Organism: Mus musculus.

Annotated activities:
- Avil acts causally upstream of or within actin filament organization [PMID 9664034]
- Avil has protein binding; input Scarf1 [PMID 15247299]